Reaction: 2-Oxobutyrate + D-Alanine <-> Pyruvate + Aminobutyrate (SABIO-RK)
MetaNetX Reaction: MNXR131188

Lysinibacillus sphaericus: D-amino-acid transaminase (EC 2.6.1.21).
  D-Alanine + 2-Oxobutyrate => Pyruvate + Aminobutyrate; pH 8, 37 °C; concentration(D-Alanine) 0 to 0.025 M, concentration(Pyridoxal phosphate) 0.001 M, Km(D-Alanine) 0.0013 M, concentration(2-Oxobutyrate) 0 to 0.025 M, Km(2-Oxobutyrate) 0.014 M